Enzyme: membrane-oligosaccharide glycerophosphotransferase
EC 2.7.8.21
Class: Transferases > Transferring phosphorus-containing groups > Transferases for other substituted phosphate groups
Systematic name: membrane-derived-oligosaccharide-6-(glycerophospho)-D-glucose:membrane-derived-oligosaccharide-D-glucose glycerophosphotransferase
Also called: periplasmic phosphoglycerotransferase; phosphoglycerol cyclase

Reaction
Transfer of a glycerophospho group from one membrane-derived oligosaccharide to another

Comment
beta-Linked glucose residues in simple glucosides, such as gentiobiose, can act as acceptors. In the presence of low concentrations of acceptor, free cyclic 1,2-phosphoglycerol is formed.

History
EC 2.7.8.21 created 1986

References
Goldberg DE et al. Biosynthesis of membrane-derived oligosaccharides: a periplasmic phosphoglyceroltransferase. Proc Natl Acad Sci U S A 78:5513-7 (1981) PMID:6272307
